An overview of Notch maturation, activation and processing
Notch-ing up knowledge on molecular mechanisms of skin fibrosis: focus on the multifaceted Notch signalling pathway. Angelo Giuseppe Condorelli, et al. J Biomed Sci. 2021;28:36. PMC8106838, F1

An overview of Notch maturation, activation and processing. Before integration into the plasma membrane, Notch receptor is decorated with different glycans by a complex series of enzymatic reactions occurring within the endoplasmic reticulum (ER) or the Golgi network. Post-translational adducts determine a differential responsiveness of Notch-expressing cells to the ligands. Thereafter, Notch receptor is cleaved at the level of the S1 cleavage site (S1) by a furin-like convertase residing in the trans-Golgi network. The cleavage results in the formation of a heterodimeric receptor, consisting of a Notch extracellular domain (NECD) and a Notch transmembrane domain (NTMD) held together by Ca2+-dependent ionic bonds [, ]. Similarly, also Notch ligand undergoes a “maturation process” consisting in its endocytosis, ubiquitination by the Neuralized and Mindbomb E3 ubiquitin ligases and “recycling” to the plasma membrane []. Notch ligands belong to the Delta/Serrate/LAG2 (DSL) protein family. After ligand binding, the mature Notch receptor is subjected to two successive proteolytic cleavages (S2 and S3 cleavage). The first cleavage is exerted by an ADAM metalloprotease (e.g. ADAM17) close the transmembrane domain to generate the Notch extracellular truncation (NEXT) fragment (S2 cleavage). The second is operated by the γ-secretase complex within the transmembrane domain of the NEXT fragment (S3 cleavage) or in endosomes, to dump into the cytoplasm the biologically active Notch intracellular domain (NICD) (reviewed in []). In the cell nucleus, NICD forms a trimeric complex with RBPJ and MAML1, which initiates transcription of Notch downstream target genes

Text mining of the figure suggests these Homo sapiens genes: ADAM17, SI, RBPJ
